Caption: KP in health and inflammation. ACMSD, α-amino-β-carboxymuconate-ε-semialdehyde-decarboxylase; ANA, anthranilic acid; 3-HAA, 3-hydroxyanthranilic acid; 3-HK, 3-hydroxykynurenine; IDO, indoleamine 2,3-dioxygenase; IFN-γ, interferon-gamma; IL-6, interleukin-6; KAT, kynurenine aminotransferases I–III; KMO, kynurenine 3-monooxygenase; KYN, kynurenine; KYNA, kynurenic acid; NAD+, nicotinamide adenine dinucleotide; PA, picolinic acid; QUIN, quinolinic acid; TDO, tryptophan 2,3-dioxygenase; TNF-α, tumor necrosis factor-alpha; TRP, tryptophan; XA, xanthurenic acid; KP, kynurenine pathway. (Created with BioRender.com.)
Paper: The Kynurenine Pathway in Acute Kidney Injury and Chronic Kidney Disease. Hai Ning Wee, et al. Am J Nephrol. 2021 Dec;52(10-11):771-787. PMC8743908, F1
Pathway figure: Kynurenine Pathway in Acute Kidney Injury and Chronic Kidney Disease
